Equation: alpha-ribazole + adenosylcob(III)inamide-GDP = adenosylcob(III)alamin + GMP + H(+)
Participants:
- alpha-ribazole [α-ribazole]: CHEBI:10329; formula C14H18N2O4, charge 0; SMILES Cc1cc2ncn([C@H]3O[C@H](CO)[C@@H](O)[C@H]3O)c2cc1C
- adenosylcob(III)inamide-GDP [adenosylcobinamide guanosyl diphosphate(1−)]: CHEBI:60487; formula C68H95CoN21O21P2, charge -1; SMILES CC1=C2N3[C@H]([C@H](CC(N)=O)[C@@]2(C)CCC(=O)NC[C@@H](C)OP(=O)([O-])OP(=O)([O-])OC[C@H]2O[C@@H](n4cnc5c(=O)[nH]c(N)nc54)[C@H](O)[C@@H]2O)[C@]2(C)[N+]4=C(C(C)=C5[N+]6=C(C=C7[N+](=C1[C@@H](CCC(N)=O)C7(C)C)[Co-2]364C[C@H]1O[C@@H](n3cnc4c(N)ncnc43)[C@H](O)[C@@H]1O)[C@@H](CCC(N)=O)[C@]5(C)CC(N)=O)[C@@H](CCC(N)=O)[C@]2(C)CC(N)=O
- adenosylcob(III)alamin [cobamamide]: CHEBI:18408; formula C72H100CoN18O17P, charge 0; SMILES CC1=C2N3[C@@H]4[C@H](CC(N)=O)[C@@]2(C)CCC(=O)NC[C@@H](C)OP(=O)([O-])O[C@H]2[C@@H](O)[C@H](O[C@@H]2CO)n2c[n+](c5cc(C)c(C)cc52)[Co-3]325(C[C@H]3O[C@@H](n6cnc7c(N)ncnc76)[C@H](O)[C@@H]3O)[N+]3=C1[C@@H](CCC(N)=O)C(C)(C)C3=CC1=[N+]2C(=C(C)C2=[N+]5[C@]4(C)[C@@](C)(CC(N)=O)[C@@H]2CCC(N)=O)[C@@](C)(CC(N)=O)[C@@H]1CCC(N)=O
- GMP [guanosine 5'-monophosphate(2−)]: CHEBI:58115; formula C10H12N5O8P, charge -2; SMILES Nc1nc2c(ncn2[C@@H]2O[C@H](COP(=O)([O-])[O-])[C@@H](O)[C@H]2O)c(=O)[nH]1
- H(+) [hydron]: CHEBI:15378; formula H, charge 1; SMILES [H+]
Reaction SMILES (left to right): CC1=C(C)C=C2C(=C1)N=CN2[C@H]1O[C@H](CO)[C@@H](O)[C@H]1O.[H][C@@]12[C@H](CC(N)=O)[C@@](C)(CCC(=O)NC[C@@H](C)OP(=O)([O-])OP(=O)([O-])OC[C@H]3O[C@@H](N4C=NC5=C4N=C(N)NC5=O)[C@H](O)[C@@H]3O)/C3=C(\C)C4=[N+]5/C(=C\C6=[N+]7/C(=C(C)\C8=[N+](\[C@]1(C)[C@@](C)(CC(N)=O)[C@@H]8CCC(N)=O)[Co-2]57(C[C@H]1O[C@@H](N5C=NC7=C5N=CN=C7N)[C@H](O)[C@@H]1O)N32)[C@@](C)(CC(N)=O)[C@@H]6CCC(N)=O)C(C)(C)[C@@H]4CCC(N)=O>>[H][C@]12[C@H](CC(N)=O)[C@@]3(C)CCC(=O)NC[C@@H](C)OP(=O)([O-])O[C@H]4[C@@H](O)[C@H](O[C@@H]4CO)N4/C=[N+](\C5=CC(C)=C(C)C=C54)[Co-3]456(C[C@H]7O[C@@H](N8/C=N\C9=C8N=CN=C9N)[C@H](O)[C@@H]7O)N1C3=C(C)C1=[N+]4/C(=C\C3=[N+]5/C(=C(/C)C4=[N+]6[C@]2(C)[C@@](C)(CC(N)=O)[C@@H]4CCC(N)=O)[C@@](C)(CC(N)=O)[C@@H]3CCC(N)=O)C(C)(C)[C@@H]1CCC(N)=O.NC1=NC2=C(N=CN2[C@@H]2O[C@H](COP(=O)([O-])[O-])[C@@H](O)[C@H]2O)C(=O)N1.[H+]
Status: approved, chemically balanced.

Enzymes curated in Swiss-Prot (247 proteins, 246 organisms):
- Sinorhizobium sp: cobV (P29936; experimental; PMID:1917841)
- Acetivibrio thermocellus (strain ATCC 27405 / DSM 1237 / JCM 9322 / NBRC 103400 / NCIMB 10682 / NRRL B-4536 / VPI 7372) (Clostridium thermocellum): cobS (A3DK68; by sequence model)
- Acinetobacter baumannii (strain ACICU): cobS (B2HZL6; by sequence model)
- Acinetobacter baumannii (strain ATCC 17978 / DSM 105126 / CIP 53.77 / LMG 1025 / NCDC KC755 / 5377): cobS (A3M596; by sequence model)
- Albidiferax ferrireducens (strain ATCC BAA-621 / DSM 15236 / T118) (Rhodoferax ferrireducens): cobS (Q21V77; by sequence model)
- Alkalilimnicola ehrlichii (strain ATCC BAA-1101 / DSM 17681 / MLHE-1): cobS (Q0A4T1; by sequence model)
- Alkaliphilus metalliredigens (strain QYMF): cobS (A6TU75; by sequence model)
- Alkaliphilus oremlandii (strain OhILAs) (Clostridium oremlandii (strain OhILAs)): cobS (A8MIW2; by sequence model)
- Archaeoglobus fulgidus (strain ATCC 49558 / DSM 4304 / JCM 9628 / NBRC 100126 / VC-16): cobS2 (O27961); cobS1 (O30198)
- Aromatoleum aromaticum (strain DSM 19018 / LMG 30748 / EbN1) (Azoarcus sp. (strain EbN1)): cobS (Q5P2R7; by sequence model)
- Azorhizobium caulinodans (strain ATCC 43989 / DSM 5975 / JCM 20966 / LMG 6465 / NBRC 14845 / NCIMB 13405 / ORS 571): cobS (A8ID91; by sequence model)
- Bradyrhizobium diazoefficiens (strain JCM 10833 / BCRC 13528 / IAM 13628 / NBRC 14792 / USDA 110): cobS (Q89Q75; by sequence model)
- Brevibacillus brevis (strain 47 / JCM 6285 / NBRC 100599): cobS (C0Z7H6; by sequence model)
- Brucella abortus (strain 2308): cobS (Q2YNK8; by sequence model)
- Brucella abortus (strain S19): cobS (B2S5A0; by sequence model)
- Brucella abortus biovar 1 (strain 9-941): cobS (Q57DP0; by sequence model)
- Brucella anthropi (strain ATCC 49188 / DSM 6882 / CCUG 24695 / JCM 21032 / LMG 3331 / NBRC 15819 / NCTC 12168 / Alc 37) (Ochrobactrum anthropi): cobS (A6X1H1; by sequence model)
- Brucella canis (strain ATCC 23365 / NCTC 10854 / RM-666): cobS (A9MAN9; by sequence model)
- Brucella melitensis biotype 1 (strain ATCC 23456 / CCUG 17765 / NCTC 10094 / 16M): cobS (Q8YGQ8; by sequence model)
- Brucella melitensis biotype 2 (strain ATCC 23457): cobS (C0RIJ9; by sequence model)
- Brucella ovis (strain ATCC 25840 / 63/290 / NCTC 10512): cobS (A5VQ44; by sequence model)
- Brucella suis (strain ATCC 23445 / NCTC 10510): cobS (B0CLJ1; by sequence model)
- Brucella suis biovar 1 (strain 1330): cobS (Q8G156; by sequence model)
- Caldanaerobacter subterraneus subsp. tengcongensis (strain DSM 15242 / JCM 11007 / NBRC 100824 / MB4) (Thermoanaerobacter tengcongensis): cobS (Q8RCN8; by sequence model)
- Carboxydothermus hydrogenoformans (strain ATCC BAA-161 / DSM 6008 / Z-2901): cobS (Q3AE01; by sequence model)
- Chlorobaculum parvum (strain DSM 263 / NCIMB 8327) (Chlorobium vibrioforme subsp. thiosulfatophilum): cobS (B3QNS4; by sequence model)
- Chlorobaculum tepidum (strain ATCC 49652 / DSM 12025 / NBRC 103806 / TLS) (Chlorobium tepidum): cobS (Q8KDU6; by sequence model)
- Chlorobium chlorochromatii (strain CaD3): cobS (Q3ARQ6; by sequence model)
- Chlorobium phaeobacteroides (strain BS1): cobS (B3EJP7; by sequence model)
- Chlorobium phaeovibrioides (strain DSM 265 / 1930) (Prosthecochloris vibrioformis (strain DSM 265)): cobS (A4SEC9; by sequence model)
- Citrobacter koseri (strain ATCC BAA-895 / CDC 4225-83 / SGSC4696): cobS (A8AER0; by sequence model)
- Clostridioides difficile (strain 630) (Peptoclostridium difficile): cobS (Q180T5; by sequence model)
- Clostridium acetobutylicum (strain ATCC 824 / DSM 792 / JCM 1419 / IAM 19013 / LMG 5710 / NBRC 13948 / NRRL B-527 / VKM B-1787 / 2291 / W): cobS (Q97JA2; by sequence model)
- Clostridium beijerinckii (strain ATCC 51743 / NCIMB 8052) (Clostridium acetobutylicum): cobS (A6LSW5; by sequence model)
- Clostridium botulinum (strain 657 / Type Ba4): cobS (C3L2A5; by sequence model)
- Clostridium botulinum (strain ATCC 19397 / Type A): cobS (A7FS72; by sequence model)
- Clostridium botulinum (strain Alaska E43 / Type E3): cobS (B2UXE0; by sequence model)
- Clostridium botulinum (strain Eklund 17B / Type B): cobS (B2TPF2; by sequence model)
- Clostridium botulinum (strain Hall / ATCC 3502 / NCTC 13319 / Type A): cobS (A5I013; by sequence model)
- Clostridium botulinum (strain Kyoto / Type A2): cobS (C1FUP2; by sequence model)
- Clostridium botulinum (strain Langeland / NCTC 10281 / Type F): cobS (A7GBL1; by sequence model)
- Clostridium botulinum (strain Loch Maree / Type A3): cobS (B1KX15; by sequence model)
- Clostridium botulinum (strain Okra / Type B1): cobS (B1IGK6; by sequence model)
- Clostridium kluyveri (strain ATCC 8527 / DSM 555 / NBRC 12016 / NCIMB 10680 / K1): cobS (A5N2J8; by sequence model)
- Clostridium kluyveri (strain NBRC 12016): cobS (B9E675; by sequence model)
- Clostridium novyi (strain NT): cobS (A0Q0K0; by sequence model)
- Clostridium perfringens (strain 13 / Type A): cobS (Q8XLK5; by sequence model)
- Clostridium perfringens (strain ATCC 13124 / DSM 756 / JCM 1290 / NCIMB 6125 / NCTC 8237 / Type A): cobS (Q0TRK3; by sequence model)
- Clostridium perfringens (strain SM101 / Type A): cobS (Q0STX5; by sequence model)
- Clostridium tetani (strain Massachusetts / E88): cobS (Q897L5; by sequence model)
- Corynebacterium diphtheriae (strain ATCC 700971 / NCTC 13129 / Biotype gravis): cobS (Q6NG92; by sequence model)
- Corynebacterium efficiens (strain DSM 44549 / YS-314 / AJ 12310 / JCM 11189 / NBRC 100395): cobS (Q8FNQ1; by sequence model)
- Corynebacterium glutamicum (strain ATCC 13032 / DSM 20300 / JCM 1318 / BCRC 11384 / CCUG 27702 / LMG 3730 / NBRC 12168 / NCIMB 10025 / NRRL B-2784 / 534): cobS (Q8NNJ7; by sequence model)
- Corynebacterium glutamicum (strain R): cobS (A4QFR6; by sequence model)
- Deinococcus radiodurans (strain ATCC 13939 / DSM 20539 / JCM 16871 / CCUG 27074 / LMG 4051 / NBRC 15346 / NCIMB 9279 / VKM B-1422 / R1): cobS (Q9RYR9; by sequence model)
- Desulfitobacterium hafniense (strain Y51): cobS (Q24VN7; by sequence model)
- Desulforamulus reducens (strain ATCC BAA-1160 / DSM 100696 / MI-1) (Desulfotomaculum reducens): cobS (A4J804; by sequence model)
- Ectopseudomonas mendocina (strain ymp) (Pseudomonas mendocina): cobS (A4XT57; by sequence model)
- Escherichia coli (strain 55989 / EAEC): cobS (B7L917; by sequence model)
- Escherichia coli (strain ATCC 8739 / DSM 1576 / NBRC 3972 / NCIMB 8545 / WDCM 00012 / Crooks): cobS (B1IZQ8; by sequence model)
- Escherichia coli (strain K12 / DH10B): cobS (B1X6T0; by sequence model)
- Escherichia coli (strain K12 / MC4100 / BW2952): cobS (C4ZQQ5; by sequence model)
- Escherichia coli (strain K12): cobS (P36561)
- Escherichia coli (strain SE11): cobS (B6I829; by sequence model)
- Escherichia coli (strain SMS-3-5 / SECEC): cobS (B1LPV6; by sequence model)
- Escherichia coli O127:H6 (strain E2348/69 / EPEC): cobS (B7UT21; by sequence model)
- Escherichia coli O139:H28 (strain E24377A / ETEC): cobS (A7ZNF6; by sequence model)
- Escherichia coli O157:H7: cobS (Q8X8U9; by sequence model)
- Escherichia coli O157:H7 (strain EC4115 / EHEC): cobS (B5YSS1; by sequence model)
- Escherichia coli O17:K52:H18 (strain UMN026 / ExPEC): cobS (B7NC26; by sequence model)
- Escherichia coli O45:K1 (strain S88 / ExPEC): cobS (B7MDB8; by sequence model)
- Escherichia coli O6:H1 (strain CFT073 / ATCC 700928 / UPEC): cobS (Q8FGA4; by sequence model)
- Escherichia coli O6:K15:H31 (strain 536 / UPEC): cobS (Q0TGE0; by sequence model)
- Escherichia coli O7:K1 (strain IAI39 / ExPEC): cobS (B7NR82; by sequence model)
- Escherichia coli O8 (strain IAI1): cobS (B7M3C8; by sequence model)
- Escherichia coli O81 (strain ED1a): cobS (B7MWP9; by sequence model)
- Escherichia coli O9:H4 (strain HS): cobS (A8A1K6; by sequence model)
- Fervidobacterium nodosum (strain ATCC 35602 / DSM 5306 / Rt17-B1): cobS (A7HMT2; by sequence model)
- Frankia casuarinae (strain DSM 45818 / CECT 9043 / HFP020203 / CcI3): cobS (Q2J8A4; by sequence model)
- Fusobacterium nucleatum subsp. nucleatum (strain ATCC 25586 / DSM 15643 / BCRC 10681 / CIP 101130 / JCM 8532 / KCTC 2640 / LMG 13131 / VPI 4355): cobS (Q8R666; by sequence model)
- Geobacillus kaustophilus (strain HTA426): cobS (Q5KXP1; by sequence model)
- Geobacillus sp. (strain WCH70): cobS (C5D3K0; by sequence model)
- Geobacillus thermodenitrificans (strain NG80-2): cobS (A4IQD8; by sequence model)
- Geotalea daltonii (strain DSM 22248 / JCM 15807 / FRC-32) (Geobacter daltonii): cobS (B9LZU3; by sequence model)
- Gillisella ampelina (strain ATCC BAA-846 / DSM 112012 / S4) (Agrobacterium vitis): cobS (B9JW08; by sequence model)
- Halalkalibacterium halodurans (strain ATCC BAA-125 / DSM 18197 / FERM 7344 / JCM 9153 / C-125) (Bacillus halodurans): cobS (Q9KCH9; by sequence model)
- Halobacterium salinarum (strain ATCC 700922 / JCM 11081 / NRC-1) (Halobacterium halobium): cobS (Q9HPL2; by sequence model)
- Haloquadratum walsbyi (strain DSM 16790 / HBSQ001): cobS (Q18KB3; by sequence model)
- Halorubrum lacusprofundi (strain ATCC 49239 / DSM 5036 / JCM 8891 / ACAM 34): cobS (B9LRL5; by sequence model)
- Herpetosiphon aurantiacus (strain ATCC 23779 / DSM 785 / 114-95): cobS (A9AYY2; by sequence model)
- Klebsiella pneumoniae subsp. pneumoniae (strain ATCC 700721 / MGH 78578): cobS (A6TBB1; by sequence model)
- Klebsiella variicola (strain 342) (Klebsiella pneumoniae): cobS (B5XPI1; by sequence model)
- Kosmotoga olearia (strain ATCC BAA-1733 / DSM 21960 / TBF 19.5.1): cobS (C5CE71; by sequence model)
- Lachnoclostridium phytofermentans (strain ATCC 700394 / DSM 18823 / ISDg) (Clostridium phytofermentans): cobS (A9KMP0; by sequence model)
- Laribacter hongkongensis (strain HLHK9): cobS (C1D6F9; by sequence model)
- Leptospira biflexa serovar Patoc (strain Patoc 1 / ATCC 23582 / Paris): cobS (B0SNZ5; by sequence model)
- Leptospira biflexa serovar Patoc (strain Patoc 1 / Ames): cobS (B0SFE6; by sequence model)
- Leptospira interrogans serogroup Icterohaemorrhagiae serovar Lai (strain 56601): cobS (Q8EYK8; by sequence model)
- Leptospira interrogans serogroup Icterohaemorrhagiae serovar copenhageni (strain Fiocruz L1-130): cobS (Q72M34; by sequence model)
- Leptothrix cholodnii (strain ATCC 51168 / LMG 8142 / SP-6) (Leptothrix discophora (strain SP-6)): cobS (B1Y854; by sequence model)
- Listeria innocua serovar 6a (strain ATCC BAA-680 / CLIP 11262): cobS (Q92CQ9; by sequence model)
- Listeria monocytogenes serotype 4a (strain HCC23): cobS (B8DC84; by sequence model)
- Listeria monocytogenes serotype 4b (strain CLIP80459): cobS (C1L254; by sequence model)
- Listeria monocytogenes serotype 4b (strain F2365): cobS (Q720T3; by sequence model)
- Listeria monocytogenes serovar 1/2a (strain ATCC BAA-679 / EGD-e): cobS (Q8Y7X1; by sequence model)
- Listeria welshimeri serovar 6b (strain ATCC 35897 / DSM 20650 / CCUG 15529 / CIP 8149 / NCTC 11857 / SLCC 5334 / V8): cobS (A0AHP2; by sequence model)
- Mesorhizobium japonicum (strain LMG 29417 / CECT 9101 / MAFF 303099) (Mesorhizobium loti (strain MAFF 303099)): cobS (Q98KP0; by sequence model)
- Methanocaldococcus jannaschii (strain ATCC 43067 / DSM 2661 / JAL-1 / JCM 10045 / NBRC 100440) (Methanococcus jannaschii): cobS (Q58833; by sequence model)
- Methanocella arvoryzae (strain DSM 22066 / NBRC 105507 / MRE50): cobS (Q0W1P5; by sequence model)
- Methanococcoides burtonii (strain DSM 6242 / NBRC 107633 / OCM 468 / ACE-M): cobS (Q12UB0; by sequence model)
- Methanopyrus kandleri (strain AV19 / DSM 6324 / JCM 9639 / NBRC 100938): cobS (Q8TUT2; by sequence model)
- Methanosarcina acetivorans (strain ATCC 35395 / DSM 2834 / JCM 12185 / C2A): cobS (Q8TS66; by sequence model)
- Methanosarcina barkeri (strain Fusaro / DSM 804): cobS (Q465W3; by sequence model)
- Methanosarcina mazei (strain ATCC BAA-159 / DSM 3647 / Goe1 / Go1 / JCM 11833 / OCM 88) (Methanosarcina frisia): cobS (Q8PVB4; by sequence model)
- Methanothermobacter thermautotrophicus (strain ATCC 29096 / DSM 1053 / JCM 10044 / NBRC 100330 / Delta H) (Methanobacterium thermoautotrophicum): cobS (O27184; by sequence model)
- Mycobacterium avium (strain 104): cobS (A0QEZ8; by sequence model)
- Mycobacterium bovis (strain ATCC BAA-935 / AF2122/97): cobS (Q7VEN6; by sequence model)
- Mycobacterium bovis (strain BCG / Pasteur 1173P2): cobS (A1KKQ0; by sequence model)
- Mycobacterium bovis (strain BCG / Tokyo 172 / ATCC 35737 / TMC 1019): cobS (C1AQC3; by sequence model)
- Mycobacterium marinum (strain ATCC BAA-535 / M): cobS (B2HGX7; by sequence model)
- Mycobacterium sp. (strain JLS): cobS (A3Q1R8; by sequence model)
- Mycobacterium sp. (strain KMS): cobS (A1UIA4; by sequence model)
- Mycobacterium sp. (strain MCS): cobS (Q1B6S1; by sequence model)
- Mycobacterium tuberculosis (strain ATCC 25177 / H37Ra): cobS (A5U4N6; by sequence model)
- Mycobacterium tuberculosis (strain ATCC 25618 / H37Rv): cobS (P9WP91)
- Mycobacterium tuberculosis (strain CDC 1551 / Oshkosh): cobS (P9WP90)
- Mycobacterium ulcerans (strain Agy99): cobS (A0PTP3; by sequence model)
- Mycolicibacterium gilvum (strain PYR-GCK) (Mycobacterium gilvum (strain PYR-GCK)): cobS (A4TBJ8; by sequence model)
- Mycolicibacterium paratuberculosis (strain ATCC BAA-968 / K-10) (Mycobacterium paratuberculosis): cobS (Q73YK6; by sequence model)
- Mycolicibacterium smegmatis (strain ATCC 700084 / mc(2)155) (Mycobacterium smegmatis): cobS (A0R065; by sequence model)
- Mycolicibacterium vanbaalenii (strain DSM 7251 / JCM 13017 / BCRC 16820 / KCTC 9966 / NRRL B-24157 / PYR-1) (Mycobacterium vanbaalenii): cobS (A1TB16; by sequence model)
- Nitratidesulfovibrio vulgaris (strain ATCC 29579 / DSM 644 / CCUG 34227 / NCIMB 8303 / VKM B-1760 / Hildenborough) (Desulfovibrio vulgaris): cobS (Q72DL5; by sequence model)
- Nitratidesulfovibrio vulgaris (strain DP4) (Desulfovibrio vulgaris): cobS (A1VF70; by sequence model)
- Nitratidesulfovibrio vulgaris (strain DSM 19637 / Miyazaki F) (Desulfovibrio vulgaris): cobS (B8DRQ3; by sequence model)
- Nocardioides sp. (strain ATCC BAA-499 / JS614): cobS (A1SJN0; by sequence model)
- Nostoc sp. (strain PCC 7120 / SAG 25.82 / UTEX 2576): cobS (Q8YZS8; by sequence model)
- Novosphingobium aromaticivorans (strain ATCC 700278 / DSM 12444 / CCUG 56034 / CIP 105152 / NBRC 16084 / F199): cobS (Q2GBJ9; by sequence model)
- Pelodictyon phaeoclathratiforme (strain DSM 5477 / BU-1): cobS (B4SH93; by sequence model)
- Picrophilus torridus (strain ATCC 700027 / DSM 9790 / JCM 10055 / NBRC 100828 / KAW 2/3): cobS (Q6L174; by sequence model)
- Polaromonas naphthalenivorans (strain CJ2): cobS (A1VJY2; by sequence model)
- Polaromonas sp. (strain JS666 / ATCC BAA-500): cobS (Q12FJ6; by sequence model)
- Prochlorococcus marinus (strain MIT 9303): cobS (A2CCL0; by sequence model)
- Prochlorococcus marinus (strain MIT 9313): cobS (Q7V4T2; by sequence model)
- Prochlorococcus marinus (strain SARG / CCMP1375 / SS120): cobS (Q7VDR6; by sequence model)
- Prosthecochloris aestuarii (strain DSM 271 / SK 413): cobS (B4S891; by sequence model)
- Pseudoalteromonas atlantica (strain T6c / ATCC BAA-1087): cobS (Q15WS4; by sequence model)
- Pseudomonas aeruginosa (strain ATCC 15692 / DSM 22644 / CIP 104116 / JCM 14847 / LMG 12228 / 1C / PRS 101 / PAO1): cobS (Q9I463; by sequence model)
- Pseudomonas aeruginosa (strain UCBPP-PA14): cobS (Q02JC2; by sequence model)
- Pseudomonas entomophila (strain DSM 28517 / CCUG 61470 / CECT 7985 / L48): cobS (Q1IDJ5; by sequence model)
- Pseudomonas fluorescens (strain ATCC BAA-477 / NRRL B-23932 / Pf-5): cobS (Q4K8C3; by sequence model)
- Pseudomonas fluorescens (strain Pf0-1): cobS (Q3KFR3; by sequence model)
- Pseudomonas fluorescens (strain SBW25): cobS (C3K0Y6; by sequence model)
- Pseudomonas paraeruginosa (strain DSM 24068 / PA7) (Pseudomonas aeruginosa (strain PA7)): cobS (A6V8S8; by sequence model)
- Pseudomonas putida (strain ATCC 47054 / DSM 6125 / CFBP 8728 / NCIMB 11950 / KT2440): cobS (Q88M93; by sequence model)
- Pseudomonas putida (strain ATCC 700007 / DSM 6899 / JCM 31910 / BCRC 17059 / LMG 24140 / F1): cobS (A5W7Q2; by sequence model)
- Pseudomonas putida (strain GB-1): cobS (B0KT69; by sequence model)
- Pseudomonas putida (strain W619): cobS (B1J1P0; by sequence model)
- Pseudomonas savastanoi pv. phaseolicola (strain 1448A / Race 6) (Pseudomonas syringae pv. phaseolicola (strain 1448A / Race 6)): cobS (Q48FK1; by sequence model)
- Pseudomonas syringae pv. syringae (strain B728a): cobS (Q4ZQ68; by sequence model)
- Pseudomonas syringae pv. tomato (strain ATCC BAA-871 / DC3000): cobS (Q885W4; by sequence model)
- Pyrobaculum aerophilum (strain ATCC 51768 / DSM 7523 / JCM 9630 / CIP 104966 / NBRC 100827 / IM2): cobS (Q8ZZ89; by sequence model)
- Pyrobaculum calidifontis (strain DSM 21063 / JCM 11548 / VA1): cobS (A3MWD7; by sequence model)
- Pyrobaculum islandicum (strain DSM 4184 / JCM 9189 / GEO3): cobS (A1RUA0; by sequence model)
- Pyrococcus abyssi (strain GE5 / Orsay): cobS (Q9V2N1; by sequence model)
- Pyrococcus furiosus (strain ATCC 43587 / DSM 3638 / JCM 8422 / Vc1): cobS (Q8U400; by sequence model)
- Pyrococcus horikoshii (strain ATCC 700860 / DSM 12428 / JCM 9974 / NBRC 100139 / OT-3): cobS (O58111; by sequence model)
- Ralstonia nicotianae (strain ATCC BAA-1114 / GMI1000) (Ralstonia solanacearum): cobS (Q8XWS4; by sequence model)
- Ralstonia pickettii (strain 12J): cobS (B2UAJ1; by sequence model)
- Rhizobium etli (strain ATCC 51251 / DSM 11541 / JCM 21823 / NBRC 15573 / CFN 42): cobS (Q2K7G5; by sequence model)
- Rhizobium etli (strain CIAT 652): cobS (B3PQS4; by sequence model)
- Rhizobium johnstonii (strain DSM 114642 / LMG 32736 / 3841) (Rhizobium leguminosarum bv. viciae): cobS (Q1MFK3; by sequence model)
- Rhizobium leguminosarum bv. trifolii (strain WSM2304): cobS (B5ZSC5; by sequence model)
- Rhizobium meliloti (strain 1021) (Ensifer meliloti) (Sinorhizobium meliloti): cobS (Q92P97; by sequence model)
- Rhizobium rhizogenes (strain K84 / ATCC BAA-868) (Agrobacterium radiobacter): cobS (B9JG16; by sequence model)
- Roseiflexus sp. (strain RS-1): cobS (A5V212; by sequence model)
- Saccharolobus islandicus (strain L.S.2.15 / Lassen #1) (Sulfolobus islandicus): cobS (C3MJX7; by sequence model)
- Saccharolobus islandicus (strain M.14.25 / Kamchatka #1) (Sulfolobus islandicus): cobS (C3MRS8; by sequence model)
- Saccharolobus islandicus (strain M.16.27) (Sulfolobus islandicus): cobS (C3N0R7; by sequence model)
- Saccharolobus islandicus (strain M.16.4 / Kamchatka #3) (Sulfolobus islandicus): cobS (C4KJU4; by sequence model)
- Saccharolobus islandicus (strain Y.G.57.14 / Yellowstone #1) (Sulfolobus islandicus): cobS (C3N903; by sequence model)
- Saccharolobus islandicus (strain Y.N.15.51 / Yellowstone #2) (Sulfolobus islandicus): cobS (C3NMG6; by sequence model)
- Saccharolobus solfataricus (strain ATCC 35092 / DSM 1617 / JCM 11322 / P2) (Sulfolobus solfataricus): cobS (Q97TZ6; by sequence model)
- Salmonella arizonae (strain ATCC BAA-731 / CDC346-86 / RSK2980): cobS (A9MLS7; by sequence model)
- Salmonella choleraesuis (strain SC-B67): cobS (Q57MY0; by sequence model)
- Salmonella dublin (strain CT_02021853): cobS (B5FLY5; by sequence model)
- Salmonella enteritidis PT4 (strain P125109): cobS (B5QYX4; by sequence model)
- Salmonella gallinarum (strain 287/91 / NCTC 13346): cobS (B5RBK7; by sequence model)
- Salmonella heidelberg (strain SL476): cobS (B4T8W9; by sequence model)
- Salmonella newport (strain SL254): cobS (B4SWC6; by sequence model)
- Salmonella paratyphi A (strain AKU_12601): cobS (B5BG59; by sequence model)
- Salmonella paratyphi A (strain ATCC 9150 / SARB42): cobS (Q5PDU1; by sequence model)
- Salmonella paratyphi C (strain RKS4594): cobS (C0Q1Q9; by sequence model)
- Salmonella schwarzengrund (strain CVM19633): cobS (B4TZP6; by sequence model)
- Salmonella typhi: cobS (Q8Z5N8; by sequence model)
- Salmonella typhimurium (strain LT2 / SGSC1412 / ATCC 700720): cobS (Q05602)
- Shewanella amazonensis (strain ATCC BAA-1098 / SB2B): cobS (A1S3L4; by sequence model)
- Shewanella baltica (strain OS155 / ATCC BAA-1091): cobS (A3D7X7; by sequence model)
- Shewanella baltica (strain OS185): cobS (A6WJZ2; by sequence model)
- Shewanella baltica (strain OS195): cobS (A9L3D9; by sequence model)
- Shewanella denitrificans (strain OS217 / ATCC BAA-1090 / DSM 15013): cobS (Q12Q70; by sequence model)
- Shewanella frigidimarina (strain NCIMB 400): cobS (Q086T5; by sequence model)
- Shewanella halifaxensis (strain HAW-EB4): cobS (B0TSP8; by sequence model)
- Shewanella oneidensis (strain ATCC 700550 / JCM 31522 / CIP 106686 / LMG 19005 / NCIMB 14063 / MR-1): cobS (Q8EI17; by sequence model)
- Shewanella pealeana (strain ATCC 700345 / ANG-SQ1): cobS (A8H806; by sequence model)
- Shewanella piezotolerans (strain WP3 / JCM 13877): cobS (B8CJ38; by sequence model)
- Shewanella putrefaciens (strain CN-32 / ATCC BAA-453): cobS (A4Y9P2; by sequence model)
- Shewanella sp. (strain ANA-3): cobS (A0L0D2; by sequence model)
- Shewanella sp. (strain MR-4): cobS (Q0HLZ4; by sequence model)
- Shewanella sp. (strain MR-7): cobS (Q0HRU2; by sequence model)
- Shewanella sp. (strain W3-18-1): cobS (A1RGP2; by sequence model)
- Shewanella woodyi (strain ATCC 51908 / MS32): cobS (B1KH27; by sequence model)
- Shigella boydii serotype 18 (strain CDC 3083-94 / BS512): cobS (B2TWQ9; by sequence model)
- Shigella boydii serotype 4 (strain Sb227): cobS (Q322B3; by sequence model)
- Shigella dysenteriae serotype 1 (strain Sd197): cobS (Q32ED1; by sequence model)
- Shigella flexneri: cobS (Q83R13; by sequence model)
- Shigella flexneri serotype 5b (strain 8401): cobS (Q0T3C3; by sequence model)
- Shigella sonnei (strain Ss046): cobS (Q3Z0K3; by sequence model)
- Sinorhizobium medicae (strain WSM419) (Ensifer medicae): cobS (A6U9W5; by sequence model)
- Stutzerimonas stutzeri (strain A1501) (Pseudomonas stutzeri): cobS (A4VJ44; by sequence model)
- Sulfolobus acidocaldarius (strain ATCC 33909 / DSM 639 / JCM 8929 / NBRC 15157 / NCIMB 11770): cobS (Q4JBK2; by sequence model)
- Sulfurisphaera tokodaii (strain DSM 16993 / JCM 10545 / NBRC 100140 / 7) (Sulfolobus tokodaii): cobS (Q96Y25; by sequence model)
- Synechococcus elongatus (strain ATCC 33912 / PCC 7942 / FACHB-805) (Anacystis nidulans R2): cobS (Q8GMS2; by sequence model)
- Synechococcus sp. (strain ATCC 27144 / PCC 6301 / SAUG 1402/1) (Anacystis nidulans): cobS (Q5N366; by sequence model)
- Synechocystis sp. (strain ATCC 27184 / PCC 6803 / Kazusa): cobS (Q55714; by sequence model)
- Syntrophobacter fumaroxidans (strain DSM 10017 / MPOB): cobS (A0LLI5; by sequence model)
- Thermoanaerobacter pseudethanolicus (strain ATCC 33223 / 39E) (Clostridium thermohydrosulfuricum): cobS (B0KCS0; by sequence model)
- Thermoanaerobacter sp. (strain X514): cobS (B0K2K2; by sequence model)
- Thermococcus gammatolerans (strain DSM 15229 / JCM 11827 / EJ3): cobS (C5A478; by sequence model)
- Thermococcus kodakarensis (strain ATCC BAA-918 / JCM 12380 / KOD1) (Pyrococcus kodakaraensis (strain KOD1)): cobS (Q52454; by sequence model)
- Thermococcus onnurineus (strain NA1): cobS (B6YV94; by sequence model)
- Thermodesulfovibrio yellowstonii (strain ATCC 51303 / DSM 11347 / YP87): cobS (B5YL84; by sequence model)
- Thermoplasma acidophilum (strain ATCC 25905 / DSM 1728 / JCM 9062 / NBRC 15155 / AMRC-C165): cobS (Q9HJ91; by sequence model)
- Thermoplasma volcanium (strain ATCC 51530 / DSM 4299 / JCM 9571 / NBRC 15438 / GSS1): cobS (Q97BG1; by sequence model)
- Thermosipho africanus (strain TCF52B): cobS (B7IHD7; by sequence model)
- Thermosipho melanesiensis (strain DSM 12029 / CIP 104789 / BI429): cobS (A6LLB7; by sequence model)
- Thermosynechococcus vestitus (strain NIES-2133 / IAM M-273 / BP-1): cobS (Q8DJ91; by sequence model)
- Thiobacillus denitrificans (strain ATCC 25259 / T1): cobS (Q3SFE7; by sequence model)
- Treponema denticola (strain ATCC 35405 / DSM 14222 / CIP 103919 / JCM 8153 / KCTC 15104): cobS (Q73K39; by sequence model)
- Trichormus variabilis (strain ATCC 29413 / PCC 7937) (Anabaena variabilis): cobS (Q3M999; by sequence model)
- Vibrio cholerae serotype O1 (strain ATCC 39315 / El Tor Inaba N16961): cobS (Q9KSL8; by sequence model)
- Vibrio cholerae serotype O1 (strain ATCC 39541 / Classical Ogawa 395 / O395): cobS (A5F1U5; by sequence model)
- Vibrio cholerae serotype O1 (strain M66-2): cobS (C3LLT4; by sequence model)
- Vibrio parahaemolyticus serotype O3:K6 (strain RIMD 2210633): cobS (Q87Q45; by sequence model)
- Vibrio vulnificus (strain CMCP6): cobS (Q8D922; by sequence model)
- Vibrio vulnificus (strain YJ016): cobS (Q7MLF2; by sequence model)
- Xanthobacter versatilis: cobS (A7IB66; by sequence model)

Literature: PMID:12195810, PMID:10518530

Enzyme classification: EC 2.7.8.26, adenosylcobinamide-GDP ribazoletransferase
Gene Ontology function: GO:0051073 adenosylcobinamide-GDP ribazoletransferase activity
Cross-references: EcoCyc COBALAMINSYN-RXN; MetaCyc COBALAMINSYN-RXN; KEGG R05223
Rhea entry RHEA:16049.
